Relations between molecules in a Homo sapiens pathway from PathBank.
The pairs below are inferred automatically from reactions and complexes. Any citations are for those, not for the pair itself.

- PLCB1 controls production of 1-palmitoyl-2-arachidonoyl-sn-glycerol, 1D-myo-inositol 1,3,4-trisphosphate.
- Found in complexes with one another: CHUK, IKBKB, IKBKG [PMID 9346485, 9751059, 9751060, 10893415, 11057907, 11971985 and 10 more].
- Found in complexes with one another: MAPK1, MAPK3 [PMID 17392272, 20501673, 24706358].
- Each of CHUK, IKBKB interacts with PRKCA [PMID 10022904].
- CREB1 interacts with MAPK11.
- IKBKG interacts with PRKCA.
- Each of MAPK1, MAPK3 interacts with PRKCA [PMID 35831314]; PTGS1.
- PLCB1 interacts with SUCNR1.

Genes (11): CHUK, CREB1, IKBKB, IKBKG, MAPK1, MAPK11, MAPK3, PLCB1, PRKCA, PTGS1, SUCNR1
Small molecules (2): 1-palmitoyl-2-arachidonoyl-sn-glycerol; 1D-myo-inositol 1,3,4-trisphosphate

Pathway: Succinate Signalling During Inflammation